Possible Homo sapiens genes, matched automatically to the figure's text: DCAF5, WSB2, DCAF17, FBXW8, DET1, ERCC8, DCAF12, DCAF11, DDA1, DCAF16, COP1, DDB1, DCAF15, PHIP, CUL4A, DDB2, SNRNP40, DCAF8, WDR26, TLE2, DTL, RBBP5, TLE3, WDR76, TLE1, WDR12, GRWD1, WDR5B, SMU1, WDR59, NLE1, ADAMTS18, AFMID, MACF1, HDAC4, HDAC5, ITLN1, WSB1, PWP1, CCDC71, RBBP7, ABCC11, HCN3, TOR1AIP2, GSK3B, KATNB1, ENTPD6, DCAF7, CRBN, RNU7-1, PDHA2, AMBRA1, BRWD1, SIN3A, EED, RNF220, RPL10L, KATNAL1, DCAF1, DCAF10, LSM12, NUP43, DCAF13, GNB2, CENPW, CSN1S1, CENPT, RNMT, FBXO22, DCAF4, BTRC, DNAJC16, ACRV1, DCAF12L1, DCAF12L2

Caption: Network analysis of DCAF subfamily genes. Three significant interaction networks predicted by the ingenuity pathway analysis (IPA) software (QIAGEN Inc., https://www.qiagenbioinformatics.com/products/ingenuity-pathway-analysis) are presented. a Network of proteins associated with ubiquitination. b Network of proteins associated with transcription, chromatin modification, sperm maturation, sperm motility and histone modifications. c Network of proteins involved in ubiquitination, microtubule dynamics, transcription regulation, Wnt signalling pathway and spermatogonia differentiation. The shapes represent functional class of the genes product, as indicated in legend. Colored nodes are genes from the input list of DCAF genes and uncolored genes are predicted by ingenuity pathway knowledge data base as the interactors. Straight and dashed lines represent direct or indirect interactions, respectively
Paper: Expression profiling of WD40 family genes including DDB1- and CUL4- associated factor (DCAF) genes in mice and human suggests important regulatory roles in testicular development and spermatogenesis. Bhavesh V. Mistry, et al. BMC Genomics. 2020;21:602. PMC7457511, Fig. 9
Pathway figure: Network analysis of DCAF subfamily genes
